A lipid-related gene of Macaca mulatta (LIPID MAPS Proteome Database).

This is Sla2, Src-like-adaptor 2 (Macaca mulatta).